FAM134B-mediated ER-phagy in viral infectious diseases
FAM134B in Cellular Homeostasis: Bridging Endoplasmic Reticulum-Phagy to Human Diseases. Ning Chen, et al. Int J Biol Sci. 2025;21(12). PMC12435581, F3

FAM134B-mediated ER-phagy in viral infectious diseases. During DENV and ZIKV infection, the cleavage of FAM134B by NS2B at the RHD site disrupts FAM134B oligomerization, impairing ER-phagy and enhancing viral replication. BPIFB3 is an autophagy regulator that positively regulates DENV and ZIKV replication. Inhibition of FAM134B-mediated ER-phagy by BPIFB3 results in increased viral replication. In Ebola virus infection, FAM134B-mediated ER-phagy exerts antiviral effects by suppressing the expression of viral replication-associated proteins GP and VP and reducing the accumulation of nucleocapsid lattices. During COVID-19 infection, SARS-CoV-2 ORF3a manipulates ER-phagy by interacting with HMGB1, facilitating FAM134B-mediated ER-phagy via the HMGB1-BECN1 pathway, leading to ER stress, inflammation, cell death, and viral replication. SARS-CoV-2 ORF8 undergoes phase separation and interacts with p62 to form condensates. These ORF8/p62 condensates hijack FAM134B/ATL, preventing its interaction with LC3 and impairing ER-phagy. This disruption results in increased viral DMV formation and severe ER stress

Automatic matches of the figure's words to Homo sapiens gene names (unchecked): BPIFB3, BECN1, TNF
